(2R)-2-hydroperoxytetradecanoate (cpd38888) in ModelSEED biochemistry

formula C14H27O4, charge -1; SMILES CCCCCCCCCCCC[C@@H](OO)C(=O)[O-]; InChIKey QPKAARDIEBQXBY-CYBMUJFWSA-M

ChEBI 149617

Formed in:
- O2 + Myristic acid => (2R)-2-hydroperoxytetradecanoate (rxn55547)
Consumed in:
- H+ + (2R)-2-hydroperoxytetradecanoate => H2O + CO2 + Tridecanal (rxn56537)